Type: protein
Organism: Homo sapiens

Curated causal relations that act on it:
- PXDN (Peroxidasin homolog) stabilizes [this protein] by catalytic activity.
  Evidence (PMID 29305973; Homo sapiens, HeLa cell): Peroxidasin (PXDN), an ECM protein with peroxidase activity, is integral to basement membrane consolidation through catalysis of sulfilimine bonds in collagen IV. PXDN has been shown to form dityrosine crosslinks and also catalyses sulfilimine bonds, in the presence of hypohalous acids, to connect collagen IV protomers, which are an integral component of the basement membrane

Regulated entity: COL4A4
Identifier: P53420
Protein name: Collagen alpha-4(IV) chain